RHEA:51268: norbelladine O-methyltransferase

Enzyme classification: EC 2.1.1.336, norbelladine O-methyltransferase
Equation: norbelladine + S-adenosyl-L-methionine = 4'-O-methylnorbelladine + S-adenosyl-L-homocysteine + H(+)
Participants:
- norbelladine [norbelladine(1+)]: CHEBI:134001; formula C15H18NO3, charge 1; SMILES Oc1ccc(CC[NH2+]Cc2ccc(O)c(O)c2)cc1
- S-adenosyl-L-methionine [S-adenosyl-L-methionine zwitterion]: CHEBI:59789; formula C15H23N6O5S, charge 1; SMILES C[S+](CC[C@H]([NH3+])C(=O)[O-])C[C@H]1O[C@@H](n2cnc3c(N)ncnc32)[C@H](O)[C@@H]1O
- 4'-O-methylnorbelladine [4'-O-methylnorbelladine(1+)]: CHEBI:133993; formula C16H20NO3, charge 1; SMILES COc1ccc(C[NH2+]CCc2ccc(O)cc2)cc1O
- S-adenosyl-L-homocysteine [S-adenosyl-L-homocysteine zwitterion]: CHEBI:57856; formula C14H20N6O5S, charge 0; SMILES Nc1ncnc2c1ncn2[C@@H]1O[C@H](CSCC[C@H]([NH3+])C(=O)[O-])[C@@H](O)[C@H]1O
- H(+) [hydron]: CHEBI:15378; formula H, charge 1; SMILES [H+]
Reaction SMILES (left to right): OC1=CC=C(CC[NH2+]CC2=CC(O)=C(O)C=C2)C=C1.C[S+](CC[C@H]([NH3+])C(=O)[O-])C[C@H]1O[C@@H](N2C=NC3=C2N=CN=C3N)[C@H](O)[C@@H]1O>>COC1=C(O)C=C(C[NH2+]CCC2=CC=C(O)C=C2)C=C1.NC1=NC=NC2=C1N=CN2[C@@H]1O[C@H](CSCC[C@H]([NH3+])C(=O)[O-])[C@@H](O)[C@H]1O.[H+]
Status: approved, chemically balanced.
Gene Ontology function: GO:0016206 catechol O-methyltransferase activity
Cross-references: MetaCyc RXN-18122; KEGG R08437
Specific form of: a catechol + S-adenosyl-L-methionine = a guaiacol + S-adenosyl-L-homocysteine + H(+) (RHEA:17877)

Enzymes curated in Swiss-Prot (6 proteins, 2 organisms):
- Narcissus aff. pseudonarcissus MK-2014 (Daffodil): N4OMT4, Norbelladine 4'-O-methyltransferase 4 (A0A077ES70; by similarity); N4OMT5, Norbelladine 4'-O-methyltransferase 5 (A0A077ESS0; by similarity); N4OMT2, Norbelladine 4'-O-methyltransferase 2 (A0A077EW86; by similarity); N4OMT, Norbelladine 4'-O-methyltransferase (A0A077EWA5; experimental; PMID:14109227, PMID:25061748); N4OMT3, Norbelladine 4'-O-methyltransferase 3 (A0A077EYL8; by similarity)
- Narcissus pseudonarcissus (Daffodil): N4OMT, Norbelladine 4'-O-methyltransferase (A0A2H5AIZ6; by similarity)

Literature: PMID:14109227, PMID:25061748
